Organism: Homo sapiens
Source: CORUM
Cell line: HEK 293T cells
Purification: anti tag coimmunoprecipitation
Reference: PMID 16672672

Subunits (2):
- RANBP9 (RAN binding protein 9): Ran-binding protein 9
- PLXNA4 (plexin A4): Plexin-A4

Complex: PLXNA4-RANBPM complex
RanBPM has the potential to link Plexin-A receptors to retrograde transport and microtubule function in axonal guidance.
Functions: retrograde transport, vesicle recycling within Golgi; signaling; neuron projection development
